salicylate glucosides biosynthesis IV

Organisms with evidence: Arabidopsis thaliana, Nicotiana tabacum
Source: MetaCyc

Identifier: PWY-6762
Synonyms: SA glucosides biosynthesis IV; salicylate 2-O-β-D-glucoside biosynthesis; salicylic acid glucosides biosynthesis IV; SAG-β-D-glucoside biosynthesis; salicylic acid 2-O-β-D-glucoside biosynthesis
Pathway class: Salicylate Glycosylation
Expected taxonomic range: Embryophyta

Reactions in order:
1. UDP-α-D-glucose + salicylate => salicylate 2-O-β-D-glucoside + UDP + H+ (EC 2.4.1.-; RXN-11658)
   enzyme: salicylate glucosyltransferase (glucoside-forming) [Arabidopsis thaliana], encoded by AT2G43820 (At2g43820)
   enzyme: salicylate glucosyltransferase [Nicotiana tabacum], encoded by TOGT1 (Q9AT54)

Genes (2): AT2G43820, TOGT1
